EC 2.5.1.29: geranylgeranyl diphosphate synthase (BRENDA) (part 8 of 8)
Reaction: (2E,6E)-farnesyl diphosphate + isopentenyl diphosphate = diphosphate + geranylgeranyl diphosphate

Protein in Taxus x media: studied in [Liao 2005]
Natural substrates and products in Taxus x media: (E,E)-farnesyl diphosphate + isopentenyl diphosphate -> diphosphate + geranylgeranyl diphosphate (inducible by methyl jasmonate. The product geranylgeranyl diphosphate is a key precursor for diterpenes and, in particular, Taxol, one of the most potent antitumor drugs) [Liao 2005]
Cloning in Taxus x media: expression in yeast mutant lacking GGPPS activity, the geranylgeranyl diphosphate synthase is free of introns [Liao 2005]
Application in Taxus x media: pharmacology (geranylgeranyl diphosphate is a key precursor for taxol, one of the most potent antitumor drugs) [Liao 2005]
Names used in Taxus x media: geranylgeranyl diphosphate synthase [Liao 2005]; GGPPS [Liao 2005]

Protein in Metarhizium anisopliae: ggs1 (D2YZE2) (GGS1) [Singkaravanit 2010]
Substrates and products in Metarhizium anisopliae: (E,E)-farnesyl diphosphate + isopentenyl diphosphate -> diphosphate + geranylgeranyl diphosphate [Singkaravanit 2010]
Variants in Metarhizium anisopliae: functional expression in Escherichia coli [Singkaravanit 2010]
Subunits in Metarhizium anisopliae: x * 55000, SDS-PAGE, recombinant protein including His-tag [Singkaravanit 2010]
Molecular weight in Metarhizium anisopliae: 55000 Da (x * 55000, SDS-PAGE, recombinant protein including His-tag) [Singkaravanit 2010]
Names used in Metarhizium anisopliae: GGs1 [Singkaravanit 2010]

Protein in Reticulitermes speratus: RsGGPPS (E9RFD4) (two populations collected in Japan, gene RsGGPPS) [Hojo 2011]
Function in Reticulitermes speratus: physiological function (geranylgeranyl diphosphate is synthesized as diterpene defensive secretion used as chemical weapon of termite soldiers. GGPP is also used for various other essential cellular roles in animals. It plays an essential role in various processes such as electron transport (e.g., ubiquinones), glycosylation (e.g., dolichols), and membrane association (prenylation of proteins: e.g., geranylgeranylated proteins), as well as in secondary metabolites such as carotenoids) [Hojo 2011]
Source tissue in Reticulitermes speratus: epithelial cell (epithelial class 1 gland cell, around the frontal-gland reservoir, termite soldiers show a 3fold higher expression level than workers) [Hojo 2011]; not in vacuolar class 3 gland cells, localization study by in situ hybridization analysis [Hojo 2011]
Cloning in Reticulitermes speratus: gene RsGGPPS, DNA and amino acid sequence determination and analysis, sequence comparisons and phylogenetic analysis, expression in Escherichia coli strain JM109 [Hojo 2011]
Names used in Reticulitermes speratus: GGPP synthase [Hojo 2011]

Protein in Sulfolobus acidocaldarius DSM 639: gds (P39464) [Ohnuma 1994]
Natural substrates and products in Sulfolobus acidocaldarius DSM 639: (2E,6E)-farnesyl diphosphate + isopentenyl diphosphate -> diphosphate + geranylgeranyl diphosphate (biosynthesis of geranylgeranyl diphosphate, a precursor for the ether-linked lipids) [Ohnuma 1994]
Substrates and products in Sulfolobus acidocaldarius DSM 639: dimethylallyl diphosphate + 3 isopentenyl diphosphate -> geranylgeranyl diphosphate + 3 diphosphate (dimethylallyl diphosphate, geranyl diphosphate, and (2E,6E)-farnesyl diphosphate are good substrates, with maximal activity for dimethylallyl diphosphate) [Ohnuma 1994]; dimethylallyl diphosphate + 3 isopentenyl diphosphate -> geranylgeranyl diphosphate + 3 diphosphate (dimethylallyl diphosphate, geranyl diphosphate, and (2E,6E)-farnesyl diphosphate are, in decreasing order of activity, acceptable as allylic substrates to produce geranylgeranyl diphosphate. When dimethylallyl diphosphate or geranyl diphosphate are the allylic substrates, a significant amount of mixture of the products is shorter than geranylgeranyl diphosphate. (2Z,6E)-farnesyl diphosphate is not a substrate) [Ohnuma 1994]; geranyl diphosphate + 2 isopentenyl diphosphate -> geranylgeranyl diphosphate + 2 diphosphate (dimethylallyl diphosphate, geranyl diphosphate, and (2E,6E)-farnesyl diphosphate are good substrates, with maximal activity for dimethylallyl diphosphate) [Ohnuma 1994]; geranyl diphosphate + 2 isopentenyl diphosphate -> geranylgeranyl diphosphate + 2 diphosphate (dimethylallyl diphosphate, geranyl diphosphate, and (2E,6E)-farnesyl diphosphate are, in decreasing order of activity, acceptable as allylic substrates to produce geranylgeranyl diphosphate. When dimethylallyl diphosphate or geranyl diphosphate are the allylic substrates, a significant amount of mixture of the products is shorter than geranylgeranyl diphosphate. (2Z,6E)-farnesyl diphosphate is not a substrate) [Ohnuma 1994]

Protein in Plasmodium falciparum clone 3D7: PF3D7_1128400 (Q8II79) (gene PF3D7_1128400) [Jordao 2013]
Natural substrates and products in Plasmodium falciparum clone 3D7: a bifunctional enzyme farnesyl diphosphate/geranylgeranyl diphosphate synthase exists in Plasmodium falciparum [Jordao 2013]
Substrates and products in Plasmodium falciparum clone 3D7: (2E,6E)-farnesyl diphosphate + isopentenyl diphosphate -> diphosphate + geranylgeranyl diphosphate [Jordao 2013]; dimethylallyl diphosphate + 2 isopentenyl diphosphate -> 2 diphosphate + (2Z,6Z)-farnesyl diphosphate (the enzyme also performs the synthesis of farnesyl diphosphate from dimethylallyl diphosphate and isopentenyl diphosphate, reaction of EC 2.5.1.92) [Jordao 2013]; geranyl diphosphate + isopentenyl diphosphate -> diphosphate + (2E,6E)-farnesyl diphosphate (the enzyme also performs the synthesis of farnesyl diphosphate from geranyl diphosphate and isopentenyl diphosphate, reaction of EC 2.5.1.10) [Jordao 2013]; product identification by thin layer chromatography and mass spectrometry [Jordao 2013]

Protein in Methanothermobacter thermautotrophicus SF-4: SF-4 [Tachibana 1993a, Tachibana 1993b]
Natural substrates and products in Methanothermobacter thermautotrophicus SF-4: (E,E)-farnesyl diphosphate + isopentenyl diphosphate -> geranylgeranyl diphosphate + diphosphate [Tachibana 1993a, Tachibana 1993b]; dimethylallyl diphosphate + 3 isopentenyl diphosphate -> geranylgeranyl diphosphate + 3 diphosphate [Tachibana 1993a]; geranyl diphosphate + 2 isopentenyl diphosphate -> geranylgeranyl diphosphate + 2 diphosphate [Tachibana 1993a]
Substrates and products in Methanothermobacter thermautotrophicus SF-4: geranyl diphosphate + 2 isopentenyl diphosphate -> geranylgeranyl diphosphate + 2 diphosphate (product: geranyl diphosphate + farnesyl diphosphate, ratio of farnesyl diphosphate to geranylgeranyl diphosphate increases to more than 2 under both conditions of substrate and product inhibition) [Tachibana 1993a]

Protein in Abies grandis: Q8W1R9 [Burke 2002a, Burke 2002b]
Natural substrates and products in Abies grandis: (E,E)-farnesyl diphosphate + isopentenyl diphosphate -> geranylgeranyl diphosphate + diphosphate [Burke 2002b]; dimethylallyl diphosphate + 3 isopentenyl diphosphate -> geranylgeranyl diphosphate + 3 diphosphate [Burke 2002b]; geranyl diphosphate + 2 isopentenyl diphosphate -> geranylgeranyl diphosphate + 2 diphosphate [Burke 2002b]
Cloning in Abies grandis: expression in Escherichia coli [Burke 2002a]

Protein in Mentha x piperita: studied in [Chang 2010]
Natural substrates and products in Mentha x piperita: (E,E)-farnesyl diphosphate + isopentenyl diphosphate -> diphosphate + geranylgeranyl diphosphate (in vitro, but not in vivo activity. In vivo, enzyme displays geranyl diphosphate synthase activity, EC 2.5.1.1) [Chang 2010]; geranyl diphosphate + 2 isopentenyl diphosphate -> geranylgeranyl diphosphate + diphosphate (in vitro, but not in vivo activity. In vivo,enzyme displays geranyl diphosphate synthase activity, EC 2.5.1.1) [Chang 2010]
Subunits in Mentha x piperita: tetramer (enzyme forms a heterotetramer of two catalytic large plus two regulatory small subunits, crystallization data.) [Chang 2010]
Crystal structure in Mentha x piperita: enzyme forms a heterotetramer of two catalytic large plus two regulatory small subunits. No activity is detected for individually expressed large or small subunits [Chang 2010]

Protein in Rhodococcus erythropolis: crtE (Q5IKE3) [Tao 2004]
Function in Rhodococcus erythropolis: malfunction (crtE knockout mutants are white, in contrast to the light orange color of the wild-type strains) [Tao 2004]
Names used in Rhodococcus erythropolis: CrtE [Tao 2004]; geranylgeranyl pyrophosphate synthase [Tao 2004]; GGPP synthase [Tao 2004]

Protein in Kitasatospora griseola MF730-N6: MF730-N6 [Kawasaki 2003]
Natural substrates and products in Kitasatospora griseola MF730-N6: (E,E)-farnesyl diphosphate + isopentenyl diphosphate -> geranylgeranyl diphosphate + diphosphate [Kawasaki 2003]; dimethylallyl diphosphate + 3 isopentenyl diphosphate -> geranylgeranyl diphosphate + 3 diphosphate [Kawasaki 2003]; geranyl diphosphate + 2 isopentenyl diphosphate -> geranylgeranyl diphosphate + 2 diphosphate [Kawasaki 2003]

Protein in Thermus thermophilus: HB8 [Nishio 2004]
Crystal structure in Thermus thermophilus: as recombinant native protein and as selenomethionine derivative, sitting-drop vapour-diffusion method, well diffracting crystals are obtained belonging to the tetragonal space group P4(1) or P4(3) with unit-cell paramaters a = b = 139.88, c = 73.37 A. there are two homodimers in the asymmetric unit [Nishio 2004]
Cloning in Thermus thermophilus: expression in Escherichia coli [Nishio 2004]
Names used in Thermus thermophilus: geranylgeranyl diphosphate synthase [Nishio 2004]

Protein in Corylus avellana: GGPPS (D6BCR2) [Wang 2010]
Expression in Corylus avellana: up-regulated (expression is induced by exogenous methyl jasmonate) [Wang 2010]
Source tissue in Corylus avellana: leaf (highest expression) [Wang 2010]
Variants in Corylus avellana: functional completmentation of gene crtE in Escherichia coli [Wang 2010]

Protein in Vitis vinifera x Vitis riparia / Vitis vinifera x Vitis vinifera: studied in [Battilana 2009]
Function in Vitis vinifera x Vitis riparia / Vitis vinifera x Vitis vinifera: physiological function (involved in terpenoid metabolism) [Battilana 2009]
Names used in Vitis vinifera x Vitis riparia / Vitis vinifera x Vitis vinifera: geranylgeranyl pyrophosphate synthetase [Battilana 2009]; GGPP-S [Battilana 2009]

Protein in Acyrthosiphon pisum: studied in [Ding 2019]
Function in Acyrthosiphon pisum: malfunction (direct silencing of geranylgeranyl diphosphate synthase decreases the carotenoid content) [Ding 2019]
Expression in Acyrthosiphon pisum: up-regulated (there might be an association with higher expression of geranylgeranyl diphosphate synthase in the green morph and a relatively higher carotenoid content) [Ding 2019]
Names used in Acyrthosiphon pisum: GGPPS [Ding 2019]

Protein in Schizosaccharomyces pombe: spo9 (O59703) [Ye 2007]
Subunits in Schizosaccharomyces pombe: heteromer of farnesyl diphosphate synthase (FPS), Fps1, and an FPS-like protein, Spo9, essential for sporulation [Ye 2007]
Names used in Schizosaccharomyces pombe: GGPS [Ye 2007]

Protein in Aeropyrum pernix DSM 11879: uppS (Q9YC66) (gene ape_1385) [Mori 2013]
Natural substrates and products in Aeropyrum pernix DSM 11879: the undecaprenyl diphosphate synthase from Aeropyrum pernix that has anomalous substrate specificity, due to the fact that only dimethylallyl diphosphate and geranylfarnesyl diphosphate, both of which are unusual substrates for known cis-prenyltransferases, are likely available as an allylic primer substrate for the archaeal enzyme [Mori 2013]
Substrates and products in Aeropyrum pernix DSM 11879: the enzyme is a cis-prenyltransferas, determination of substrate specificity, product chain-length, and cofactor requirement, overview. The most preferred allylic substrates are farnesyl diphosphate and geranylfarnesyl diphosphate, the main product is UPP, regardless of the substrate. When the ratio of IPP to geranylfarnesyl diphosphate is decreased to 1, the UPP synthase predominately yields shorter C30-45 products. When the ratio is increased to 100, the main product is C60 dodecaprenyl diphosphate. The chain-length of the product of UPP synthase, which determines the structure of the glycosyl carrier lipid, is variable depending on the substrate ratio in the cells of Aeropyrum pernix. A 10fold increase in the substrate ratio results in a significant rise in the production of all-trans-hexaprenyl diphosphate. No activity with dimethylallyl diphosphate. The enzyme also shows the activity of hexaprenyl diphosphate synthase [geranylgeranyl-diphosphate specific], EC 2.5.1.82, and of tritrans,polycis-undecaprenyl-diphosphate synthase [geranylgeranyl-diphosphate specific], EC 2.5.1.89 [Mori 2013]

Protein in Arabidopsis thaliana Col-0: GGPPS1 (P34802) (gene GGPS1) [Ruppel 2013]; GGPPS1 (P34802) (gene GGPPS11) [Ruiz-Sola 2016]
Natural substrates and products in Arabidopsis thaliana Col-0: the GGPPS11 protein physically interacts with enzymes that use GGPP for the production of carotenoids, chlorophylls, tocopherols, phylloquinone, and plastoquinone [Ruiz-Sola 2016]

Protein in Streptomyces melanosporofaciens M1614-43f2: C9K1X4 [Kim 2009]
Natural substrates and products in Streptomyces melanosporofaciens M1614-43f2: (2E,6E)-farnesyl diphosphate + isopentenyl diphosphate -> diphosphate + geranylgeranyl diphosphate (the enzyme is involved in biosynthesis of cyclooctatin) [Kim 2009]
Substrates and products in Streptomyces melanosporofaciens M1614-43f2: (2E,6E)-farnesyl diphosphate + isopentenyl diphosphate -> diphosphate + geranylgeranyl diphosphate [Kim 2009]

Protein in Synechococcus sp. ATCC 27264: crtE (B1XJV9) [Feng 2020]
Natural substrates and products in Synechococcus sp. ATCC 27264: (2E,6E)-farnesyl diphosphate + isopentenyl diphosphate -> diphosphate + geranylgeranyl diphosphate (the enzyme is involved in Cyanobacterial terpenoid biosynthesis) [Feng 2020]
Substrates and products in Synechococcus sp. ATCC 27264: (2E,6E)-farnesyl diphosphate + isopentenyl diphosphate -> diphosphate + geranylgeranyl diphosphate [Feng 2020]

Protein in Nicotiana attenuata: studied in [Jassbi 2008]
Natural substrates and products in Nicotiana attenuata: silencing geranylgeranyl diphosphate synthase in Nicotiana attenuata dramatically impairs resistance to tobacco hornworm. 17-hydroxygeranyllinalool diterpenoid glycosides or other minor undetected diterpenoids derived from geranylgeranyl diphosphate function as direct defenses for Nicotiana attenuata and are more potent than nicotine or trypsin protease inhibitors against attack by hornworm larvae [Jassbi 2008]

Substrates and products in Corynebacterium glutamicum ATCC 13032: the enzyme also shows the activity of EC 2.5.1.1 and EC 2.5.1.10, with substrate dimethylallyl diphosphate and isopentenyl diphosphate or geranyl diphosphate and isopentenyl diphosphate, respectively. IdsA shows the highest catalytic efficiency with dimethylallyl diphosphate and isopentenyl diphosphate [Heider 2014]; the enzyme also shows the activity of EC 2.5.1.1 and EC 2.5.1.10, with substrate dimethylallyl diphosphate and isopentenyl diphosphate or geranyl diphosphate and isopentenyl diphosphate, respectively. The catalytic efficiency of CrtE is highest with geranyl diphosphate and IPP [Heider 2014]

Protein in Deinococcus radiodurans R1 / ATCC 13939 / DSM 20539: DR_1395 (Q9RUJ1) (gene DR1395) [Liu 2014]
Natural substrates and products in Deinococcus radiodurans R1 / ATCC 13939 / DSM 20539: (2E,6E)-farnesyl diphosphate + isopentenyl diphosphate -> diphosphate + geranylgeranyl diphosphate [Liu 2014]

Protein in Phaffia rhodozyma CGMCC As2.1557: crtE (Q1L6K3) [Zhou 2017]
Natural substrates and products in Phaffia rhodozyma CGMCC As2.1557: (2E,6E)-farnesyl diphosphate + isopentenyl diphosphate -> diphosphate + geranylgeranyl diphosphate (the enzyme is involved in the astaxanthin biosynthesis pathway) [Zhou 2017]

Protein in Thermus thermophilus HB8 / ATCC 27634 / DSM 579: HB8 [Nishio 2004]

Protein in Phaffia rhodozyma CBS6938, ATCC 96594: a basidiomycetous yeast, the sexual state of Phaffia rhodozyma, gene crtE [Breitenbach 2011]

Protein in Mus musculus C57/BL6J: Ggps1 (Q9WTN0) (gene GGPS1) [Jia 2016]

Protein in Euglena gracilis Z: A0A0U5ALI9 (gene crtE) [Kato 2016]

Protein in Saccharomyces cerevisiae INVSc1: studied in [Ukibe 2009]

Protein in Rhodococcus erythropolis ATCC 47072: crtE (Q5IKE3) [Tao 2004]

Protein in Nonlabens dokdonensis DSW-6: DDD_1788 (L7W5I6) [Kim 2019]

References:
[Tachibana 1993a] Tachibana, A.; Tanaka, T.; Taniguchi, M.; Oi, S. Purification and characterization of geranylgeranyl diphosphate synthase from methanobacterium thermoformicicum Sf-4 (1993), Biosci. Biotechnol. Biochem., 57, 1129-1133.
[Tachibana 1993b] Tachibana, A.; Tanaka, T.; Taniguchi, M.; Oi, S. Potassium-stimulating mechanism of geranylgeranyl diphosphate synthase of Methanobacterium thermoformicicum SF-4 (1993), J. Biochem., 114, 389-392.
[Burke 2002a] Burke, C.; Croteau, R. Geranyl diphosphate synthase from Abies grandis: cDNA isolation, functional expression, and characterization (2002), Arch. Biochem. Biophys., 405, 130-136.
[Burke 2002b] Burke, C.; Croteau, R. Interaction with the small subunit of geranyl diphosphate synthase modifies the chain length specificity of geranylgeranyl diphosphate synthase to produce geranyl diphosphate (2002), J. Biol. Chem., 277, 3141-3149.
[Kawasaki 2003] Kawasaki, T.; Hamano, Y.; Kuzuyama, T.; Itoh, N.; Seto, H.; Dairi, T. Interconversion of the product specificity of type I eubacterial farnesyl diphosphate synthase and geranylgeranyl diphosphate synthase through one amino acid substitution (2003), J. Biochem., 133, 83-91.
[Nishio 2004] Nishio, K.; Nodake, Y.; Hamada, K.; Suto, K.; Nakagawa, N.; Kuramitsu, S.; Miura, K. Expression, purification, crystallization and preliminary X-ray studies of geranylgeranyl diphosphate synthase from (2004), Acta Crystallogr. Sect. D, D60, 178-180.
[Liao 2005] Liao, Z.; Gong, Y.; Kai, G.; Zuo, K.; Chen, M.; Tan, Q.; Wei, Y.; Guo, L.; Tan, F.; Sun, X.; Tang, K. An intron-free methyl jasmonate inducible geranylgeranyl diphosphate synthase gene from Taxus media and its functional identification in yeast (2005), Mol. Biol., 39, 11-17.
[Ye 2007] Ye, Y.; Fujii, M.; Hirata, A.; Kawamukai, M.; Shimoda, C.; Nakamura, T. Geranylgeranyl diphosphate synthase in fission yeast is a heteromer of farnesyl diphosphate synthase (FPS), Fps1, and an FPS-like protein, Spo9, essential for sporulation (2007), Mol. Biol. Cell, 18, 3568-3581.
[Jassbi 2008] Jassbi, A.R.; Gase, K.; Hettenhausen, C.; Schmidt, A.; Baldwin, I.T. Silencing geranylgeranyl diphosphate synthase in Nicotiana attenuata dramatically impairs resistance to tobacco hornworm (2008), Plant Physiol., 146, 974-986.
[Singkaravanit 2010] Singkaravanit, S.; Kinoshita, H.; Ihara, F.; Nihira, T. Geranylgeranyl diphosphate synthase genes in entomopathogenic fungi (2010), Appl. Microbiol. Biotechnol., 85, 1463-1472.
[Wang 2010] Wang, Y.; Miao, Z.; Tang, K. Molecular cloning and functional expression analysis of a new gene encoding geranylgeranyl diphosphate synthase from hazel (Corylus avellana L. Gasaway) (2010), Mol. Biol. Rep., 37, 3439-3444.
[Chang 2010] Chang, T.H.; Hsieh, F.L.; Ko, T.P.; Teng, K.H.; Liang, P.H.; Wang, A.H. Structure of a heterotetrameric geranyl pyrophosphate synthase from mint (Mentha piperita) reveals intersubunit regulation (2010), Plant Cell, 22, 454-467.
[Battilana 2009] Battilana, J.; Costantini, L.; Emanuelli, F.; Sevini, F.; Segala, C.; Moser, S.; Velasco, R.; Versini, G.; Stella Grando, M. The 1-deoxy-D: -xylulose 5-phosphate synthase gene co-localizes with a major QTL affecting monoterpene content in grapevine (2009), Theor. Appl. Genet., 118, 653-669.
[Hojo 2011] Hojo, M.; Toga, K.; Watanabe, D.; Yamamoto, T.; Maekawa, K. High-level expression of the geranylgeranyl diphosphate synthase gene in the frontal gland of soldiers in Reticulitermes speratus (Isoptera: Rhinotermitidae) (2011), Arch. Insect Biochem. Physiol., 77, 17-31.
[Breitenbach 2011] Breitenbach, J.; Visser, H.; Verdoes, J.C.; van Ooyen, A.J.; Sandmann, G. Engineering of geranylgeranyl pyrophosphate synthase levels and physiological conditions for enhanced carotenoid and astaxanthin synthesis in Xanthophyllomyces dendrorhous (2011), Biotechnol. Lett., 33, 755-761.
[Ohnuma 1994] Ohnuma, S.; Suzuki, M.; Nishino, T. Archaebacterial ether-linked lipid biosynthetic gene. Expression cloning, sequencing, and characterization of geranylgeranyl diphosphate synthase (1994), J. Biol. Chem., 269, 14792-14797.
[Mori 2013] Mori, T.; Ogawa, T.; Yoshimura, T.; Hemmi, H. Substrate specificity of undecaprenyl diphosphate synthase from the hyperthermophilic archaeon Aeropyrum pernix (2013), Biochem. Biophys. Res. Commun., 436, 230-234.
[Ruppel 2013] Ruppel, N.J.; Kropp, K.N.; Davis, P.A.; Martin, A.E.; Luesse, D.R.; Hangarter, R.P. Mutations in geranylgeranyl diphosphate synthase 1 affect chloroplast development in Arabidopsis thaliana (Brassicaceae) (2013), Am. J. Bot., 100, 2074-2084.
[Jia 2016] Jia, W.J.; Jiang, S.; Tang, Q.L.; Shen, D.; Xue, B.; Ning, W.; Li, C.J. Geranylgeranyl diphosphate synthase modulates fetal lung branching morphogenesis possibly through controlling K-Ras prenylation (2016), Am. J. Pathol., 186, 1454-1465.
[Kato 2016] Kato, S.; Takaichi, S.; Ishikawa, T.; Asahina, M.; Takahashi, S.; Shinomura, T. Identification and functional analysis of the geranylgeranyl pyrophosphate synthase gene (crtE) and phytoene synthase gene (crtB) for carotenoid biosynthesis in Euglena gracilis (2016), BMC Plant Biol., 16, 4-4.
[Heider 2014] Heider, S.A.; Peters-Wendisch, P.; Beekwilder, J.; Wendisch, V.F. IdsA is the major geranylgeranyl pyrophosphate synthase involved in carotenogenesis in Corynebacterium glutamicum (2014), FEBS J., 281, 4906-4920.
[Liu 2014] Liu, C.; Sun, Z.; Shen, S.; Lin, L.; Li, T.; Tian, B.; Hua, Y. Identification and characterization of the geranylgeranyl diphosphate synthase in Deinococcus radiodurans (2014), Lett. Appl. Microbiol., 58, 219-224.
[Jordao 2013] Jordao, F.M.; Gabriel, H.B.; Alves, J.M.; Angeli, C.B.; Bifano, T.D.; Breda, A.; de Azevedo, M.F.; Basso, L.A.; Wunderlich, G.; Kimura, E.A.; Katzin, A.M. Cloning and characterization of bifunctional enzyme farnesyl diphosphate/geranylgeranyl diphosphate synthase from Plasmodium falciparum (2013), Malar. J., 12, 184.
[Ruiz-Sola 2016] Ruiz-Sola, M.A.; Coman, D.; Beck, G.; Barja, M.V.; Colinas, M.; Graf, A.; Welsch, R.; Ruetimann, P.; Buehlmann, P.; Bigler, L.; Gruissem, W.; Rodriguez-Concepcion, M.; Vranova, E. Arabidopsis geranylgeranyl diphosphate synthase 11 is a hub isozyme required for the production of most photosynthesis-related isoprenoids (2016), New Phytol., 209, 252-264.
[Zhou 2017] Zhou, P.; Xie, W.; Li, A.; Wang, F.; Yao, Z.; Bian, Q.; Zhu, Y.; Yu, H.; Ye, L. Alleviation of metabolic bottleneck by combinatorial engineering enhanced astaxanthin synthesis in Saccharomyces cerevisiae (2017), Enzyme Microb. Technol., 100, 28-36 .
[Ukibe 2009] Ukibe, K.; Hashida, K.; Yoshida, N.; Takagi, H. Metabolic engineering of Saccharomyces cerevisiae for astaxanthin production and oxidative stress tolerance (2009), Appl. Environ. Microbiol., 75, 7205-7211 .
[Kim 2009] Kim, S.; Zhao, P.; Igarashi, M.; Sawa, R.; Tomita, T.; Nishiyama, M.; Kuzuyama, T. Cloning and heterologous expression of the cyclooctatin biosynthetic gene cluster afford a diterpene cyclase and two P450 hydroxylases (2009), Chem. Biol., 16, 736-743 .
[Tao 2004] Tao, L.; Cheng, Q. Novel beta-carotene ketolases from non-photosynthetic bacteria for canthaxanthin synthesis (2004), Mol. Genet. Genomics, 272, 530-537 .
[Kim 2019] Kim, S.; Kim, E.J.; Park, J.B.; Kim, S.W.; Kim, K.J. Crystal structure of geranylgeranyl pyrophosphate synthase (crtE) from Nonlabens dokdonensis DSW-6 (2019), Biochem. Biophys. Res. Commun., 518, 479-485 .
[Ding 2019] Ding, B.Y.; Niu, J.; Shang, F.; Yang, L.; Chang, T.Y.; Wang, J.J. Characterization of the geranylgeranyl diphosphate synthase gene in Acyrthosiphon pisum (Hemiptera Aphididae) and its association with carotenoid biosynthesis (2019), Front. Physiol., 10, 1398 .
[Feng 2020] Feng, Y.; Morgan, R.M.L.; Fraser, P.D.; Hellgardt, K.; Nixon, P.J. Crystal structure of geranylgeranyl pyrophosphate synthase (CrtE) involved in cyanobacterial terpenoid biosynthesis (2020), Front. Plant Sci., 11, 589 .